Category: Armadillo repeat containing
Organism: Homo sapiens
Source: HGNC, mainclass

Members (43):
ANKAR, APC, APC2, ARMC1, ARMC10, ARMC12, ARMC2, ARMC3, ARMC5, ARMC6, ARMC7, ARMC8, ARMC9, ARMCX1, ARMCX2, ARMCX3, ARMCX4, ARMCX5, ARMCX6, ARVCF, CTNNB1, CTNND1, CTNND2, GPRASP1, GPRASP2, GPRASP3, JUP, KPNA1, KPNA2, KPNA3, KPNA4, KPNA5, KPNA6, KPNA7, KPNB1, ODAD2, PKP1, PKP2, PKP3, PKP4, RAP1GDS1, SPAG6, THADA